MNXR145956: Phosphatidylglycerol transport via ABC system (n-C16:1, periplasm)

Reaction: H(+) (MNXM1) [side 1] + ADP (MNXM40333) [side 1] + Phosphatidylglycerol (dihexadec-9-enoyl, n-C16:1) (MNXM739991) [side 2] + phosphate (MNXM9) [side 1] = ATP (MNXM3) [side 1] + Phosphatidylglycerol (dihexadec-9-enoyl, n-C16:1) (MNXM739991) [side 1] + H2O (WATER) [side 1]
Mass and charge balanced. Transport between compartments.
Compounds:
- H(+) (MNXM1; mnx:PROTON), H, charge 1, SMILES [H+]
- ADP (MNXM40333; chebi:456216), C10H12N5O10P2, charge -3, SMILES NC1=NC=NC2=C1N=CN2[C@@H]1O[C@H](COP(=O)([O-])OP(=O)([O-])[O-])[C@@H](O)[C@H]1O
- Phosphatidylglycerol (dihexadec-9-enoyl, n-C16:1) (MNXM739991; biggM:pg161), C38H70O10P, charge -1, SMILES CCCCCCC=CCCCCCCCC(=O)OCC(COP(=O)([O-])OCC(O)CO)OC(=O)CCCCCCCC=CCCCCCC
- phosphate (MNXM9; chebi:43474), HO4P, charge -2, SMILES [H]OP(=O)([O-])[O-]
- ATP (MNXM3; chebi:30616), C10H12N5O13P3, charge -4, SMILES NC1=NC=NC2=C1N=CN2[C@@H]1O[C@H](COP(=O)([O-])OP(=O)([O-])OP(=O)([O-])[O-])[C@@H](O)[C@H]1O
- H2O (WATER; mnx:WATER), H2O, charge 0, SMILES [H]O[H]

The same reaction in each source database:
- BiGG PG161abcpp (Phosphatidylglycerol transport via ABC system (n-C16:1, periplasm)): ADP C10H12N5O10P2 [cytosol] + H+ [cytosol] + Phosphate [cytosol] + Phosphatidylglycerol (dihexadec-9-enoyl, n-C16:1) [periplasm] = ATP C10H12N5O13P3 [cytosol] + H2O H2O [cytosol] + Phosphatidylglycerol (dihexadec-9-enoyl, n-C16:1) [cytosol]
